Candidate Homo sapiens genes, from OCR of the figure and alias matching: BAX, XIAP, BID

Caption: BBR and its derivatives influence the mechanism of apoptosis. They impact the regulation of apoptosis by reducing Cyt c release, inhibiting caspase-3 expression, and modulating the activation of the JNK pathway, sharp arrows (→) indicate stimulation, and blunt arrows (⊥) indicate inhibition. The figure was drawn using Figdraw
Paper: Berberine and its derivatives: mechanisms of action in myocardial vascular endothelial injury - a review. Wenhui Zhang, et al. Front Pharmacol. 2025;16(NA). PMC11914797, F2
Pathway figure: BBR and its derivatives influence the mechanism of apoptosis
